# dematin
KEGG ortholog K27697
Symbol: DMTN

[Genes in model organisms]
  Homo sapiens (human): DMTN
  Rattus norvegicus (rat): Dmtn
